MNXR162956: reaction in the MetaNetX namespace

Reaction: (S)-Hydroxyhexanoyl-CoA = Trans hex-2-enoyl-coa + H2O
Not balanced or not checked.

The same reaction in each source database:
- BiGG THEXH: (S)-Hydroxyhexanoyl-CoA = H2O H2O + Trans hex-2-enoyl-coa
